Organism: Mycobacterium tuberculosis H37Rv
Source: CoryneRegNet 7

Activated targets (1):
- cysD (Rv1285), sulfate adenylyltransferase subunit 2: site TGCGTTGACAGCG, experimental (Minch et al. 2015), PMID 25581030

Regulon: Rv1287 regulon
Regulator gene: HTH-type transcriptional regulator
